MNXR188051: reaction in the MetaNetX namespace

Reaction: (5Z,11Z,14Z,17Z)-eicosatetraenoyl-CoA (MNXM13596) + 2 FERRICYTOCHROME-B5 (MNXM726595) + 2 H2O (WATER) = (11Z,14Z,17Z)-eicosatrienoyl-CoA (MNXM1363913) + 2 FERROCYTOCHROME-B5 (MNXM726613) + O2 (MNXM735438)
Not balanced or not checked.
Compounds:
- (5Z,11Z,14Z,17Z)-eicosatetraenoyl-CoA (MNXM13596; chebi:78664), C41H62N7O17P3S, charge -4, SMILES CC/C=C\C/C=C\C/C=C\CCCC/C=C\CCCC(=O)SCCNC(=O)CCNC(=O)[C@H](O)C(C)(C)COP(=O)([O-])OP(=O)([O-])OC[C@H]1O[C@@H](N2C=NC3=C2N=CN=C3N)[C@H](O)[C@@H]1OP(=O)([O-])[O-]
- FERRICYTOCHROME-B5 (MNXM726595; seedM:cpd27029), C34H30FeN4O4*, charge -1, SMILES [*][Fe-]123N4C5=CC6=C(C=C)C(C)=C(C=C7C(C)=C(CCC(=O)[O-])C(=[N+]71)[CH+]C1=C(CCC(=O)[O-])C(C)=C(C=C4C(C=C)=C5C)N12)N63
- H2O (WATER; mnx:WATER), H2O, charge 0, SMILES [H]O[H]
- (11Z,14Z,17Z)-eicosatrienoyl-CoA (MNXM1363913; chebi:74328), C41H64N7O17P3S, charge -4, SMILES CC/C=C\C/C=C\C/C=C\CCCCCCCCCC(=O)SCCNC(=O)CCNC(=O)[C@H](O)C(C)(C)COP(=O)([O-])OP(=O)([O-])OC[C@H]1O[C@@H](N2C=NC3=C2N=CN=C3N)[C@H](O)[C@@H]1OP(=O)([O-])[O-]
- FERROCYTOCHROME-B5 (MNXM726613; seedM:cpd27031), C34H30FeN4O4*, charge -2, SMILES [*][Fe-2]123N4C5=CC6=C(C=C)C(C)=C(C=C7C(C)=C(CCC(=O)[O-])C(=[N+]71)[CH+]C1=C(CCC(=O)[O-])C(C)=C(C=C4C(C=C)=C5C)N12)N63
- O2 (MNXM735438; chebi:15379), O2, charge 0, SMILES O=O

The same reaction in each source database:
- ModelSEED rxn48528: O2 + 2 H+ + (11Z,14Z,17Z)-icosa-11,14,17-trienoyl-CoA + 2 FERROCYTOCHROME-B5 = 2 H2O + (5Z,11Z,14Z,17Z)-icosa-5,11,14,17-tetraenoyl-CoA + 2 FERRICYTOCHROME-B5
